EC 2.7.3.7: opheline kinase (BRENDA)
Reaction: ATP + Guanidinoethyl methyl phosphate = ADP + N'-phosphoguanidinoethyl methylphosphate
Class: Transferases > Transferring phosphorus-containing groups > Phosphotransferases with a nitrogenous group as acceptor
Synonyms: ATP:guanidinoethylmethylphosphate phosphotransferase, kinase (phosphorylating), opheline, kinase, opheline (phosphorylating)
KEGG pathways: Taurine and hypotaurine metabolism

van Thoai, N.; di Jeso, F.; Robin, Y.; der Terrossian, E. Sur la nouvelle acide adenosine 5'-triphosphorique:guanidine phosphotransferase, l‘opheline kinase (1966), Biochim. Biophys. Acta, 113, 542-550.
Organisms: Ophelia neglecta
Substrates and products: ATP + 2-guanidinoethyl phosphate -> ADP + N-phospho-2-guanidinoethyl phosphate; ATP + lombricine -> ADP + phospholombricine; ATP + opheline <=> ADP + phosphoopheline (i.e. 2-guanidinoethylmethyl phosphate); ATP + taurocyamine <=> ADP + phosphotaurocyamine; no phosphorylation of arginine, guanidinoacetate, no reverse reaction with their corresponding phosphagens
Inhibitors (-): Chloroacetophenone; monoiodoacetate; NEM; PCMB
KM: 0.85 mM for ADP (30°C); 1.1 mM for phosphoopheline (30°C); 1.8 mM for phosphotaurocyamine (30°C); 3 mM for ATP (30°C); 5.8 mM for opheline (30°C); 13 mM for 2-guanidinoethyl phosphate (30°C); 15 mM for lombricine (30°C); 50 mM for Taurocyamine (30°C)
Source tissue: muscle
pH optimum: 6.8 (reaction with phosphoopheline); 8.5 (phosphorylation of opheline)
pH range: 6-7.5 (oH 6.0: about 80% of maximal activity, pH 7.5: about 65% of maximal activity, reaction with phosphoopheline); 7.5-9 (pH 7.5: about 65% of maximal activity, pH 9.0: about 50% of maximal activity, phosphorylation of opheline)
Temperature optimum: 30-35 °C